MNXR194189: pseudoephedrine dehydrogenase

Reaction: NADH (MNXM10) + (R)-2-methylamino-1-phenylpropan-1-one (MNXM1114828) + H(+) (MNXM1) = (1S,2R)-ephedrine (MNXM1114826) + NAD(+) (MNXM8)
Mass and charge balanced.
EC numbers: 1.1.1.422 (pseudoephedrine dehydrogenase)

The same reaction in each source database:
- MetaCyc RXN-21310: (+)-ephedrine + NAD+ <= (R)-2-(methylamino)-1-phenylpropan-1-one + NADH + H+
- Rhea 64056: (1S,2R)-ephedrine + NAD(+) = (R)-2-methylamino-1-phenylpropan-1-one + NADH + H(+)
